MNXR196882: THN monooxygenase

Reaction: Flaviolin + H(+) + H2O = naphthalene-1,3,6,8-tetrol + O2
Mass and charge balanced.
Compounds:
- Flaviolin (MNXM1372541; seedM:cpd17995), C10H5O5, charge -1, SMILES O=C1[CH-]C(=O)C2=C(O)C=C(O)C=C2C1=O
- H(+) (MNXM1; mnx:PROTON), H, charge 1, SMILES [H+]
- H2O (WATER; mnx:WATER), H2O, charge 0, SMILES [H]O[H]
- naphthalene-1,3,6,8-tetrol (MNXM3320; chebi:18365), C10H8O4, charge 0, SMILES OC1=CC2=CC(O)=CC(O)=C2C(O)=C1
- O2 (MNXM735438; chebi:15379), O2, charge 0, SMILES O=O

The same reaction in each source database:
- ModelSEED rxn41887 (THN monooxygenase): O2 + 1,3,6,8-Naphthalenetetrol = H2O + H+ + Flaviolin
